Pyrroloquinoline quinone biosynthesis in Xanthomonas euvesicatoria pv. vesicatoria (strain 85-10) (Xanthomonas campestris pv. vesicatoria)

Class: Cofactor biosynthesis

Member: Coenzyme PQQ synthesis protein B, gene pqqB (XCV3245), UniProt Q3BQI7
  Function: May be involved in the transport of PQQ or its precursor to the periplasm.
  Evidence for the pathway: by sequence model
Member: Pyrroloquinoline-quinone synthase, gene pqqC (XCV3246), UniProt Q3BQI6, EC 1.3.3.11
  6-(2-amino-2-carboxyethyl)-7,8-dioxo-1,2,3,4,7,8-hexahydroquinoline-2,4-dicarboxylate + 3 O2 = pyrroloquinoline quinone + 2 H2O2 + 2 H2O + H(+) [RHEA:10692]
  Function: Ring cyclization and eight-electron oxidation of 3a-(2-amino-2-carboxyethyl)-4,5-dioxo-4,5,6,7,8,9-hexahydroquinoline-7,9-dicarboxylic-acid to PQQ.
  Evidence for the pathway: by sequence model
Member: PqqA binding protein, gene pqqD (XCV3247), UniProt Q3BQI5
  Function: Functions as a PqqA binding protein and presents PqqA to PqqE, in the pyrroloquinoline quinone (PQQ) biosynthetic pathway.
  Evidence for the pathway: by sequence model
Member: PqqA peptide cyclase, gene pqqE (XCV3248), UniProt Q3BQI4, EC 1.21.98.4
  [PQQ precursor protein] + S-adenosyl-L-methionine = E-Y cross-linked-[PQQ precursor protein] + 5'-deoxyadenosine + L-methionine + H(+) [RHEA:56836]
  Cofactors: [4Fe-4S] cluster
  Function: Catalyzes the cross-linking of a glutamate residue and a tyrosine residue in the PqqA protein as part of the biosynthesis of pyrroloquinoline quinone (PQQ).
  Evidence for the pathway: by sequence model
